RU 58668
Homo sapiens, Comparative Toxicogenomics Database, MeSH C086511

RU 58668 affects the expression of protein:
- BCL2, IGF1R, IGFBP2, PGR (PMID 15868441)

RU 58668 results in increased expression of mRNA:
- CYP1A1 (PMID 19901195)

Interactions in context:
- [RU 58668 results in increased activity of AHR protein] which results in increased expression of CYP1A1 mRNA (PMID 19901195)
- RU 58668 inhibits the reaction [Tetrachlorodibenzodioxin results in increased activity of CYP1A1 protein] (PMID 18493746)
- RU 58668 inhibits the reaction [Estradiol results in increased activity of ESR1 protein] (PMID 20599613)
- RU 58668 promotes the reaction [Fulvestrant inhibits the reaction [Genistein results in increased activity of ESR1 protein]] (PMID 20599613)
- RU 58668 results in decreased stability of and results in decreased expression of ESR1 protein (PMID 15868441)
